Pathway figure: Essential Plasticity and Redundancy of Metabolism Unveiled by Synthetic Lethality Analysis
Paper: Essential Plasticity and Redundancy of Metabolism Unveiled by Synthetic Lethality Analysis. Oriol Güell, et al. PLoS Comput Biol. 2014 May;10(5):e1003637. PMC4031049, Figure 3

Caption: Nodes represent pathways and two pathways are joined by a link whenever there exists a SL pair containing one reaction in each pathway. Links corresponding to plasticity SL pairs are represented by green continuous arrows pointing from backup to active. Redundancy SL pairs are represented by discontinuous red lines. Labels correspond to the number of pairs which generate this combination of pathways, being thicker those links with more associated pairs. Self-loops correspond to SL pairs with both reactions in the same associated pathway. a. Pathways entanglement in E. coli. b. the same for M. pneumoniae. c. Scheme of how pathways entanglement is derived from RSL pairs. d. the same for PSL pairs.
